# (3S)-2,3-epoxy-2,3-dihydrosqualene mutase (cyclizing, parkeol-forming)
KEGG reaction R09907

[Equation]
(S)-2,3-Epoxysqualene <=> Parkeol

[Compounds]
* (S)-2,3-Epoxysqualene (C01054, C30H50O)
* Parkeol (C19918, C30H50O)

[Substrate-product pairs]
* (S)-2,3-Epoxysqualene / Parkeol (RC02709)

[Pathways]
* Sesquiterpenoid and triterpenoid biosynthesis (map00909)

[Enzymes]
* parkeol synthase (EC 5.4.99.47)

[Orthologs]
* parkeol synthase (OSC2, K19010)

[Cross-references]
* RHEA: 31854
